1-hexadecanoyl-2-(9Z,12Z-octadecadienoyl)-sn-glycero-3-phosphate + H2O = 1-hexadecanoyl-2-(9Z,12Z-octadecadienoyl)-sn-glycerol + phosphate
Rhea reaction RHEA:43256

Left side:
- 1-hexadecanoyl-2-(9Z,12Z-octadecadienoyl)-sn-glycero-3-phosphate [1-hexadecanoyl-2-(9Z,12Z-octadecadienoyl)-sn-glycero-3-phosphate(2−)]: CHEBI:72860; formula C37H67O8P, charge -2; SMILES CCCCC/C=C\C/C=C\CCCCCCCC(=O)O[C@H](COC(=O)CCCCCCCCCCCCCCC)COP(=O)([O-])[O-]
- H2O [water]: CHEBI:15377; formula H2O, charge 0; SMILES O
Right side:
- 1-hexadecanoyl-2-(9Z,12Z-octadecadienoyl)-sn-glycerol [1-palmitoyl-2-linoleoyl-sn-glycerol]: CHEBI:82927; formula C37H68O5, charge 0; SMILES CCCCC/C=C\C/C=C\CCCCCCCC(=O)O[C@@H](CO)COC(=O)CCCCCCCCCCCCCCC
- phosphate [hydrogenphosphate]: CHEBI:43474; formula HO4P, charge -2; SMILES O=P([O-])([O-])O
Reaction SMILES (left to right): CCCCC/C=C\C/C=C\CCCCCCCC(=O)O[C@H](COC(=O)CCCCCCCCCCCCCCC)COP(=O)([O-])[O-].[H]O[H]>>CCCCC/C=C\C/C=C\CCCCCCCC(=O)O[C@@H](CO)COC(=O)CCCCCCCCCCCCCCC.O=P([O-])([O-])O
Status: approved, chemically balanced.
Gene Ontology function: GO:0008195 phosphatidate phosphatase activity
Specific form of: a 1,2-diacyl-sn-glycero-3-phosphate + H2O = a 1,2-diacyl-sn-glycerol + phosphate (RHEA:27429)

Enzymes curated in Swiss-Prot (2 proteins, 2 organisms):
- Homo sapiens (Human): LPIN1, Phosphatidate phosphatase LPIN1 (Q14693; physiological direction left-to-right; experimental; PMID:20231281)
- Mus musculus (Mouse): Lpin1, Phosphatidate phosphatase LPIN1 (Q91ZP3; physiological direction left-to-right; by similarity)

Literature: PMID:20231281
